Biochemical mechanisms of Nitric Oxide synthesis and inhibition of mitochondrial targets
Nitric Oxide in Macrophage Immunometabolism: Hiding in Plain Sight. Erika M. Palmieri, et al. Metabolites. 2020 Nov;10(11):429. PMC7693038, F1

Biochemical mechanisms of Nitric Oxide synthesis and inhibition of mitochondrial targets. (a) Nitric oxide (NO) is synthesized from l-arginine by nitric oxide synthase (NOS) enzymes. The reaction involves the incorporation of oxygen (O2) into the unstable intermediate N omega-hydroxy-l-arginine and, subsequently, into l-citrulline, co-product of the generation of NO. N G -monomethyl-l-arginine (L-NMMA), N omega-Nitro-l-arginine (L-NAME), s-ethylisothiourea (SEITU), n-(3-(Aminomethyl)benzyl)acetamidine (1400W), and aminoguanidine (AG) are competitive inhibitor of NOS, the last two specific for inducible NOS (iNOS or NOS2), and block the pathway at the points indicated. (b) Nanomolar concentrations of NO immediately, specifically, and reversibly inhibit cytochrome c oxidase (Complex IV of mitochondrial electron transport chain, ETC) in competition with oxygen. NO reacts with the metals of the binuclear site of cytochrome c oxidase, binding tightly to the reduced iron in the distal pocket with the N closest to the Fe and the O close to, but not directly bonding, the CuB. (c) NO can target aconitase: NO is capable of oxidizing the cubane iron-sulfur (Fe-S) cluster that participates in the catalysis of the non-redox reaction of reversible isomerization of citrate to isocitrate with the intermediate cis-aconitate. This leads to iron release and consequent loss of the catalytic activity.
